Organism: Rattus norvegicus
Source: CORUM 5.0

Subunits:
Ppp1r9b
Tiam1

Complex: Ppp1r9b-Tiam1 complex